Exchange and demand reactions in Geobacillus icigianus
Subsystem of Kulyashov2020 - Genome-Scale Metabolic Model for Geobacillus icigianus (BioModels BIOMD0000001091), a genome-scale metabolic model of Geobacillus icigianus. It holds 122 reactions.

Boundary reactions, extracellular space, closed by default: Thyminose; TRHL; L-Valine; Gly-Cys; ala-L-asp-L; Maltohexaose; Choline sulfate; Choline; Salicin; hexanesulfonate; L-Malate; Isethionate; Arsenate; L-Proline; Gly-Gln; D-Ribose; Phenylpropanoate; Glycerol-3-phosphate; Dulcose; CELB; PPi; Sorbitol; Maltose; Sulfoacetate; gly-asp-L; met-L-ala-L; Ursin; D-Fructose; Cys-Gly; L-Methionine S-oxide; Arsenite; gly-pro-L; L-methionine R-oxide; XAN; L-Cysteate; Gly-Tyr; Gly-Met; Ala-His; ala-L-glu-L; L-Methionine; L-Tryptophan; ethanesulfonate; L-Glutamate; BET; Amylotriose; Na+; Glycerol; HYXN; Gly-Leu; Uracil; GABA; L-Aspartate; ala-L-Thr-L; 4-Hydroxy-benzylalcohol; D-Mannose; ARSENOBETAINE; gly-asn-L; Ornithine; Putrescine; Ala-Gln; L-Arginine; Gly-Phe; Riboflavin; Ala-Leu; BIOT; Vitamin B12; D-Methionine; MOPS; Cbl; Nitrite; L-Arabinose; Ferrichrome; N-Acetyl-D-glucosamine; Nitrate; L-Alanine; Carnitine; GLUM; methanesulfonate; L-Glutamine; L-Leucine; D-Mannitol; L-alanylglycine; Spermidine; Taurine; Fe(III)dicitrate; Sucrose; L-Isoleucine; Allantoin; butanesulfonate; gly-glu-L; L-Lysine; D-Xylose.

Boundary reactions, extracellular space, both ways: Cu2+; Mn2+; fe3; Zn2+; Hg2+; K+; Ca2+; Co2+; Sulfate; H2O; Thiamin; Pb; Cl-; Fe2+; Phosphate; Vitamin B12r; NH3; Cd2+; Mg.

Boundary reactions, extracellular space, leaves the system: Citrate; Succinate; H+; Fumarate; CO2; L-Lactate; (R,R)-2,3-Butanediol.

Boundary reactions, extracellular space, enters the system: O2; D-Glucose.

Boundary reactions, cytosol, leaves the system: S-Adenosyl-4-methylthio-2-oxobutanoate; Biomass.